Organism: Pseudomonas aeruginosa (strain UCBPP-PA14)

Sub-pathway: L-glutamate and succinate from L-arginine
Step 2 of 5: N-succinylarginine dihydrolase, gene astB (PA14_52660), UniProt Q02I59, EC 3.5.3.23
  N(2)-succinyl-L-arginine + 2 H2O + 2 H(+) = N(2)-succinyl-L-ornithine + 2 NH4(+) + CO2 [RHEA:19533]
  Evidence for the pathway: by sequence model
Step 5 of 5: Succinylglutamate desuccinylase, gene astE (PA14_52630), UniProt Q02I61, EC 3.5.1.96
  N-succinyl-L-glutamate + H2O = L-glutamate + succinate [RHEA:15169]
  Cofactors: Zn(2+)
  Evidence for the pathway: by sequence model

Pathway: L-arginine degradation via AST pathway (amino-acid degradation) in Pseudomonas aeruginosa (strain UCBPP-PA14).
